Reaction: NADH + H+ + O2 <-> NAD+ + H2O2 (SABIO-RK)

Burkholderia pseudomallei: catalase (EC 1.11.1.6).
  H+ + O2 + NADH => NAD+ + H2O2; recombinant; pH 8.75, 25 °C; kcat/Km(NADH) 720 M^-1 s^-1, Vmax 0.009 ± 0.0016 mol s^-1 mol^-1, Km(NADH) 1.25e-05 ± 2e-06 M, concentration(unknown compound) 1.2e-06 M, concentration(NADH) 0 to 0.00025 M, kcat 0.009 ± 0.0004 s^-1
Clostridium thermohydrosulfuricum: NADH dehydrogenase (EC 1.6.99.3). Source: A thermostable NADH oxidase from anaerobic extreme thermophiles (PMID 1599437).
  O2 + NADH + H+ => NAD+ + H2O2; cofactor FAD; pH 7, 25 °C; concentration(O2) 0.00022 M, concentration(NADH) 0 to 0.00015 M, Km(NADH) 1.9e-05 ± 3e-06 M
  H+ + NADH + O2 => H2O2 + NAD+; cofactor FAD; pH 7, 25 °C; concentration(NADH) 0.001 M, Km(O2) 0.00021 M
  NADH + H+ + O2 => H2O2 + NAD+; cofactor FAD; pH 7, 50 °C; concentration(NADH) 0 to 0.00015 M, Km(NADH) 3e-05 ± 5e-06 M, concentration(O2) 0.00022 M
Escherichia coli: NADH oxidase (H2O2-forming) (EC 1.6.3.3), hmp (P24232). Source: Steady-state and transient kinetics of Escherichia coli nitric-oxide dioxygenase (flavohemoglobin). The B10 tyrosine hydroxyl is essential for dioxygen binding and catalysis (PMID 10777548).
  H+ + NADH + O2 => NAD+ + H2O2; cofactor FAD, Heme; concentration(FAD) 1e-06 M, Vmax 0.18 s^-1, concentration(NADH) 0.0001 M
  O2 + NADH + H+ => NAD+ + H2O2; cofactor Heme, FAD
  H+ + NADH + O2 => H2O2 + NAD+; cofactor Heme, FAD
  NADH + H+ + O2 => H2O2 + NAD+; cofactor FAD, Heme
Homo sapiens: F-actin monooxygenase (EC 1.14.13.225), MICAL1 (Q8TDZ2). Source: Kinetic and spectroscopic characterization of the putative monooxygenase domain of human MICAL-1 (PMID 21864500).
  H+ + NADH + O2 => NAD+ + H2O2; cofactor FAD
  H+ + O2 + NADH => NAD+ + H2O2; cofactor FAD
  O2 + NADH + H+ => NAD+ + H2O2; cofactor FAD
  values for mutant residues 1-496 C-terminal His6-tag, pH 7.0, 25.0 °C: Km(NADH) 0.00058 M, Km(NADH) 0.000429 M, kcat(NADH) 0.28 s^-1, kcat(NADH) 0.35 s^-1, kcat/Km(NADH) 480 M^-1 s^-1, kcat/Km(NADH) 810 M^-1 s^-1
  values for mutant residues 1-496 C-terminal His6-tag, pH 8.0, 25.0 °C: Km(NADH) 0.000354 M, Km(NADH) 0.001521 M, kcat(NADH) 0.04 s^-1, kcat(NADH) 0.35 s^-1, kcat/Km(NADH) 110 M^-1 s^-1, kcat/Km(NADH) 230 M^-1 s^-1
Lactococcus lactis subsp. lactis: NADH dehydrogenase (EC 1.6.99.3). Source: Formation and conversion of oxygen metabolites by Lactococcus lactis subsp. lactis ATCC 19435 under different growth conditions (PMID 12200286).
  O2 + NADH + H+ => H2O2 + NAD+; concentration(NADH) 2.5e-05 to 0.0002 M, Km(NADH) 3.9e-05 M, Km(O2) 5e-06 M
Pyrococcus horikoshii: NAD(P)H oxidase (EC 1.6.3.1).
  H+ + NADH + O2 => NAD+ + H2O2; recombinant; pH 7.5, 75 °C; kcat 8.2 s^-1, concentration(NADH) 0 to 0.0001 M, concentration(O2) 0.000115 M, concentration(FAD) 0.0001 M, Km(NADH) 7.3e-05 M
  O2 + H+ + NADH => NAD+ + H2O2; recombinant; pH 7.5, 75 °C; Km(FAD) 2.2e-05 M, concentration(NADH) 0.0001 M, kcat 5.9 s^-1
Sulfolobus solfataricus: NAD(P)H oxidase (EC 1.6.3.1), SSO2222 (Q97WJ5). Source: A NAD(P)H oxidase isolated from the archaeon Sulfolobus solfataricus is not homologous with another NADH oxidase present in the same microorganism. Biochemical characterization of the enzyme and cloning of the encoding gene (PMID 10625624).
  O2 + NADH + H+ => NAD+ + H2O2; cofactor FAD; rate law Michaelis-Menten; pH 5.5, 65 °C; concentration(NADH) 0 to 0.001 M, concentration(FAD) 0.0002 M, kcat/Km(NADH) 1.067e+04 M^-1 s^-1, Km(NADH) 0.000413 M, kcat 4.417 s^-1
  NADH + O2 + H+ => NAD+ + H2O2; cofactor FAD; rate law Michaelis-Menten; pH 5.5, 65 °C; kcat/Km(FAD) 5.767e+05 M^-1 s^-1, kcat 4.033 s^-1, concentration(NADH) 0.001 M, Km(FAD) 7e-06 M, concentration(FAD) 0 to 0.00018 M